MNXR133100: lignin peroxidase

Reaction: 4-chlorophenol + H2O2 = Acceptor + 2 H2O
Not balanced or not checked.
EC numbers: 1.11.1.14 (lignin peroxidase)

The same reaction in each source database:
- SABIO-RK 6983: H2O2 + 4-Chlorophenol = 2 H2O + Oxidized donor
